MNXR157044: Modeling: exchange reaction, photon absorption (580-600nm)

Reaction: Photon (580nm-600nm) [side 1] = Photon (580nm-600nm) [side 2]
Mass and charge balanced. Transport between compartments.

The same reaction in each source database:
- BiGG EX_photon590_e (Modeling: exchange reaction, photon absorption (580-600nm)): Photon (580nm-600nm) [model boundary] = Photon (580nm-600nm) [extracellular]
